# C1y-C8x:O1a-*:C1y+C2x-C8x+C8x; C1y-C8x:O1a-*:C1y+C2y-C8x+C8y
KEGG reaction class RC00098 (atom-type changes at the reaction centre, the different atoms and the matched atoms)

Substrate-product pairs
- Fluorene / (+)-(3S,4R)-cis-3,4-Dihydroxy-3,4-dihydrofluorene
- Fluoren-9-one / 3,4-Dihydroxy-3,4-dihydro-9-fluorenone
- Chlorobenzene / 3-Chloro-cis-1,2-dihydroxycyclohexa-3,5-diene
- Phthalate / Phthalate 3,4-cis-dihydrodiol
- trans-Cinnamate / cis-3-(3-Carboxyethenyl)-3,5-cyclohexadiene-1,2-diol
- Styrene / Styrene-cis-2,3-dihydrodiol
- Phenylpropanoate / cis-3-(Carboxy-ethyl)-3,5-cyclo-hexadiene-1,2-diol
- 4-Chlorobiphenyl / cis-2,3-Dihydro-2,3-dihydroxy-4'-chlorobiphenyl
- cis-1,2-Dihydro-3-ethylcatechol / Ethylbenzene
- Toluene / Toluene-cis-dihydrodiol
- Biphenyl / cis-2,3-Dihydro-2,3-dihydroxybiphenyl

Reactions
- Fluorene + Oxygen + NADH + H+ <=> (+)-(3S,4R)-cis-3,4-Dihydroxy-3,4-dihydrofluorene + NAD+ (R05423)
- Fluoren-9-one + Oxygen + 2 NADPH <=> 3,4-Dihydroxy-3,4-dihydro-9-fluorenone + 2 NADP+ (R05436)
- Chlorobenzene + Oxygen + NADH + H+ <=> 3-Chloro-cis-1,2-dihydroxycyclohexa-3,5-diene + NAD+ (R06856)
- Phthalate + Oxygen + NADH + H+ <=> Phthalate 3,4-cis-dihydrodiol + NAD+ (R09227)
- Fluoren-9-one + Oxygen + 2 NADH <=> 3,4-Dihydroxy-3,4-dihydro-9-fluorenone + 2 NAD+ (R05435)
- trans-Cinnamate + Oxygen + NADH + H+ <=> cis-3-(3-Carboxyethenyl)-3,5-cyclohexadiene-1,2-diol + NAD+ (R06783)
- Styrene + Oxygen + NADH + H+ <=> Styrene-cis-2,3-dihydrodiol + NAD+ (R05417)
- Phenylpropanoate + Oxygen + NADH + H+ <=> cis-3-(Carboxy-ethyl)-3,5-cyclo-hexadiene-1,2-diol + NAD+ (R06782)
- 4-Chlorobiphenyl + Oxygen + NADH + H+ <=> cis-2,3-Dihydro-2,3-dihydroxy-4'-chlorobiphenyl + NAD+ (R05261)
- Ethylbenzene + Oxygen + NADH + H+ <=> cis-1,2-Dihydro-3-ethylcatechol + NAD+ (R05440)
- Toluene + Oxygen + NADH + H+ <=> Toluene-cis-dihydrodiol + NAD+ (R03559)
- 4-Chlorobiphenyl + Oxygen + NADPH + H+ <=> cis-2,3-Dihydro-2,3-dihydroxy-4'-chlorobiphenyl + NADP+ (R05262)
- Biphenyl + Oxygen + NADH + H+ <=> cis-2,3-Dihydro-2,3-dihydroxybiphenyl + NAD+ (R05263)
- Biphenyl + Oxygen + NADPH + H+ <=> cis-2,3-Dihydro-2,3-dihydroxybiphenyl + NADP+ (R05264)

Pathways
- Phenylalanine metabolism (rn00360)
- Chlorocyclohexane and chlorobenzene degradation (rn00361)
- Dioxin degradation (rn00621)
- Toluene degradation (rn00623)
- Polycyclic aromatic hydrocarbon degradation (rn00624)
- Ethylbenzene degradation (rn00642)
- Styrene degradation (rn00643)
- Metabolic pathways (rn01100)
- Microbial metabolism in diverse environments (rn01120)
- Degradation of aromatic compounds (rn01220)

Orthologs
- 3-phenylpropionate/trans-cinnamate dioxygenase ferredoxin reductase component [EC:1.18.1.3] (K00529)
- benzene/toluene/chlorobenzene dioxygenase subunit alpha [EC:1.14.12.3 1.14.12.11 1.14.12.26] (K03268)
- 3-phenylpropionate/trans-cinnamate dioxygenase subunit alpha [EC:1.14.12.19] (K05708)
- 3-phenylpropionate/trans-cinnamate dioxygenase subunit beta [EC:1.14.12.19] (K05709)
- 3-phenylpropionate/trans-cinnamate dioxygenase ferredoxin component (K05710)
- biphenyl 2,3-dioxygenase subunit alpha [EC:1.14.12.18] (K08689)
- naphthalene 1,2-dioxygenase ferredoxin component (K14578)
- naphthalene 1,2-dioxygenase subunit alpha [EC:1.14.12.12 1.14.12.23 1.14.12.24] (K14579)
- naphthalene 1,2-dioxygenase subunit beta [EC:1.14.12.12 1.14.12.23 1.14.12.24] (K14580)
- naphthalene 1,2-dioxygenase ferredoxin reductase component [EC:1.18.1.7] (K14581)
- ethylbenzene dioxygenase subunit alpha [EC:1.14.12.-] (K14748)
- ethylbenzene dioxygenase subunit beta [EC:1.14.12.-] (K14749)
- ethylbenzene dioxygenase ferredoxin component (K14750)
- biphenyl 2,3-dioxygenase subunit beta [EC:1.14.12.18] (K15750)
- benzene/toluene/chlorobenzene dioxygenase subunit beta [EC:1.14.12.3 1.14.12.11 1.14.12.26] (K16268)
- biphenyl 2,3-dioxygenase ferredoxin component (K18087)
- biphenyl 2,3-dioxygenase ferredoxin reductase component [EC:1.18.1.3] (K18088)
- benzene/toluene/chlorobenzene dioxygenase ferredoxin component (K18089)
- benzene/toluene/chlorobenzene dioxygenase ferredoxin reductase component [EC:1.18.1.3 1.18.1.-] (K18090)
- phthalate 3,4-dioxygenase subunit alpha [EC:1.14.12.-] (K18251)
- phthalate 3,4-dioxygenase subunit beta [EC:1.14.12.-] (K18252)
- phthalate 3,4-dioxygenase ferredoxin component (K18253)
- phthalate 3,4-dioxygenase ferredoxin reductase component [EC:1.18.1.3] (K18254)
